Regulon: CsoR regulon
Organism: Corynebacterium amycolatum SK46
Source: RegPrecise 3
Regulator type: Transcription factor
Regulation mode: repressor
Size: 3 genes in 1 operons
Method: comparative genomics reconstruction; positions are relative to the first gene's start codon
Biological process: Copper resistance
Effector: Copper ion, (Cu+)
Regulator family: CsoR
Regulator locus tag: CORAM0001_1738
Regulog: CsoR - Corynebacteriaceae

Regulated operons:
Operon copZ-copA-csoR
  Site: ATACCCATAGGGGGTAT at -27 (score 6.2)
  copZ (CORAM0001_1740): Copper insertion chaperone and transporter component
  copA (CORAM0001_1739): Copper-translocating P-type ATPase (EC 3.6.3.4)
  csoR (CORAM0001_1738): Copper resistance transcriptional regulator CsoR, CsoR family
